Organism: Homo sapiens
Source: OmniPath curated transcription factor targets

Targets, with the resources that list them (5):
- NR5A1 (nuclear receptor subfamily 5 group A member 1): KEGG
- PBX1 (PBX homeobox 1): KEGG
- TAS1R3 (taste 1 receptor member 3): KEGG
- SF1 (splicing factor 1): KEGG
- NR4A1 (nuclear receptor subfamily 4 group A member 1): KEGG

Transcription factor: CPN1 (carboxypeptidase N subunit 1)
